Tryptophan metabolism

ModelSEED model template for mycobacteria. Each reaction is followed by the functional roles that bring it into a model.

3 O2 + 4 o-Aminophenol <=> 6 H2O + 2 Isophenoxazine (rxn00054; conditional)
  requires: o-aminophenol oxidase (EC 1.10.3.4)
H2O + L-Tryptophan => NH3 + Pyruvate + indol (rxn00473; conditional)
  requires: Tryptophanase (EC 4.1.99.1)
O2 + indol <=> 2-Formylaminobenzaldehyde (rxn01680; conditional)
  requires: indole 2,3-dioxygenase (EC 1.13.11.17)
H2O + O2 + L-Tryptophan <=> NH3 + H2O2 + Indolepyruvate (rxn00477; conditional)
S-Adenosyl-L-methionine + Indolepyruvate <=> S-Adenosyl-homocysteine + H+ + 3-Methylindolepyruvate (rxn01449; conditional)
O2 + L-Tryptophan => N-Formylkynurenine (rxn00478; conditional)
  requires: Tryptophan 2,3-dioxygenase (EC 1.13.11.11) OR Indoleamine 2,3-dioxygenase (EC 1.13.11.52) OR tryptophan 2,3-dioxygenase (EC 1.13.11.11) OR indoleamine 2,3-dioxygenase (EC 1.13.11.52)
H2O + N-Formylkynurenine <=> L-Alanine + H+ + Formylanthranilate (rxn02767; conditional)
H2O + Formylanthranilate <=> Formate + H+ + Anthranilate (rxn00729; conditional)
O2 + Anthranilate + Tetrahydrobiopterin <=> H2O + Dihydrobiopterin + 3-Hydroxyanthranilate (rxn01327; conditional)
O2 + 3-Hydroxyanthranilate => 2-Amino-3-carboxymuconate semialdehyde (rxn01927; conditional)
  requires: 3-hydroxyanthranilate 3,4-dioxygenase (EC 1.13.11.6)
2-Amino-3-carboxymuconate semialdehyde => H2O + H+ + Quinolinate (rxn02989; conditional)
  requires: 3-hydroxyanthranilate 3,4-dioxygenase (EC 1.13.11.6)
O2 + L-Tryptophan => H2O + CO2 + Indole-3-acetamide (rxn00479; conditional)
  requires: Tryptophan 2-monooxygenase (EC 1.13.12.3)
H2O + Indole-3-acetamide => NH3 + Indoleacetate (rxn02222; conditional)
  requires: Aliphatic amidase amiE (EC 3.5.1.4) OR Indoleacetamide hydrolase (EC 3.5.1.-)
O2 + H+ + Indoleacetate <=> CO2 + 3-Methyldioxyindole (rxn02218; gapfilling)
O2 + L-Tryptophan + H+ <=> CO2 + NH3 + 3-Indoleglycolaldehyde (rxn00480; conditional)
  requires: tryptophan 2'-dioxygenase (EC 1.13.99.3)
2-Oxoglutarate + L-Tryptophan <=> L-Glutamate + Indolepyruvate (rxn00483; conditional)
H+ + Indolepyruvate => CO2 + Indoleacetaldehyde (rxn01450; conditional)
  requires: Aromatic-L-amino-acid decarboxylase (EC 4.1.1.28) OR Indole-3-pyruvate decarboxylase (EC 4.1.1.74)
H2O + NAD + Indoleacetaldehyde <=> NADH + 2 H+ + Indoleacetate (rxn01937; conditional)
O2 + Indoleacetate <=> 2-Formaminobenzoylacetate (rxn02223; gapfilling)
L-Tryptophan + H+ => CO2 + Tryptamine (rxn00484; conditional)
  requires: Aromatic-L-amino-acid decarboxylase (EC 4.1.1.28)
H2O + O2 + Tryptamine <=> NH3 + H2O2 + Indoleacetaldehyde (rxn01564; conditional)
H2O + O2 + Indoleacetaldehyde <=> H2O2 + H+ + Indoleacetate (rxn11964; conditional)
  requires: indole-3-acetaldehyde oxidase (EC 1.2.3.7)
O2 + Dihydroxyindole <=> CO2 + H+ + Anthranilate (rxn00724; conditional)
  requires: 2,3-dihydroxyindole 2,3-dioxygenase (EC 1.13.11.23)
O2 + Anthranilate + FADH2 => H2O + FAD + 3-Hydroxyanthranilate (rxn16359; gapfilling)
4 O2 + 2 3-Hydroxyanthranilate <=> 2 H2O2 + 2 H+ + 2 O2- + Cinnavalininate (rxn11962; conditional)
  requires: catalase (EC 1.11.1.6)
H2O + L-Kynurenine <=> L-Alanine + H+ + Anthranilate (rxn00728; conditional)
Pyruvate + L-Tryptophan <=> L-Alanine + Indolepyruvate (rxn20881; gapfilling)
NADPH + O2 + H+ + Indolepyruvate => H2O + NADP + CO2 + Indoleacetate (rxn28899; gapfilling)
O2 + L-Tryptophan + Tetrahydrobiopterin <=> H2O + Dihydrobiopterin + 5-Hydroxy-L-tryptophan (rxn01325; conditional)
2-Oxoglutarate + 5-Hydroxy-L-tryptophan <=> L-Glutamate + 5-Hydroxyindolepyruvate (rxn01947; conditional)
2-Oxoglutarate + L-Kynurenine <=> L-Glutamate + 4-(2-Aminophenyl)-2,4-dioxobutanoate (rxn01435; conditional)
2-Oxoglutarate + 3-Hydroxy-L-kynurenine <=> L-Glutamate + 4-(2-Amino-3-hydroxyphenyl)-2,4-dioxobutanoate (rxn02912; conditional)
NADPH + O2 + H+ + L-Kynurenine => H2O + NADP + 3-Hydroxy-L-kynurenine (rxn01438; conditional)
  requires: Kynurenine 3-monooxygenase (EC 1.14.13.9)
H2O + 3-Hydroxy-L-kynurenine => L-Alanine + H+ + 3-Hydroxyanthranilate (rxn01930; conditional)
  requires: Kynureninase (EC 3.7.1.3)
NAD + Indolelactate <=> NADH + H+ + Indolepyruvate (rxn01447; conditional)
  requires: indolelactate dehydrogenase (EC 1.1.1.110)
NAD + Tryptophol <=> NADH + H+ + Indoleacetaldehyde (rxn01938; conditional)
  requires: indole-3-acetaldehyde reductase (NADH) (EC 1.1.1.190)
NADP + Tryptophol <=> NADPH + H+ + Indoleacetaldehyde (rxn01939; conditional)
  requires: indole-3-acetaldehyde reductase (NADPH) (EC 1.1.1.191)
NADH + O2 + H+ + Kynurenate <=> NAD + 7,8-Dihydro-7,8-dihydroxykynurenate (rxn02463; conditional)
NAD + 7,8-Dihydro-7,8-dihydroxykynurenate <=> NADH + H+ + 7,8-Dihydroxykynurenate (rxn02328; conditional)
O2 + 7,8-Dihydroxykynurenate <=> H+ + 5-(3'-Carboxy-3'-oxopropenyl)-4,6-dihydroxypicolinate (rxn02329; conditional)
  requires: 7,8-dihydroxykynurenate 8,8a-dioxygenase (EC 1.13.11.10)
NADPH + 5-(3'-Carboxy-3'-oxopropenyl)-4,6-dihydroxypicolinate <=> NADP + 5-(3'-Carboxy-3'-oxopropyl)-4,6-dihydroxypicolinate (rxn03361; conditional)
NADPH + O2 + H+ + Kynurenate <=> NADP + 7,8-Dihydro-7,8-dihydroxykynurenate (rxn02464; conditional)
O2 + H+ + Acetylindoxyl <=> H2O + N-Acetylisatin (rxn02732; gapfilling)
H2O + NAD + 5-(2'-Formylethyl)-4,6-dihydroxypicolinate <=> NADH + 2 H+ + 5-(2'-Carboxyethyl)-4,6-dihydroxypicolinate (rxn03365; conditional)
H2O + NADP + 5-(2'-Formylethyl)-4,6-dihydroxypicolinate <=> NADPH + 2 H+ + 5-(2'-Carboxyethyl)-4,6-dihydroxypicolinate (rxn03366; conditional)
NADPH + O2 + H+ + L-Cysteine + Indole-3-acetaldoxime <=> 2 H2O + NADP + S-(Indolylmethylthiohydroximoyl)-L-cysteine (rxn12018; gapfilling)
H2O + S-(Indolylmethylthiohydroximoyl)-L-cysteine <=> NH3 + Pyruvate + H+ + Indolylmethylthiohydroximate (rxn12019; gapfilling)
UDP-glucose + Indolylmethylthiohydroximate <=> UDP + Indolylmethyl-desulfoglucosinolate (rxn11701; conditional)
2 NADPH + 2 O2 + L-Tryptophan + 2 H+ <=> 3 H2O + 2 NADP + CO2 + 3-Indoleacetaldoxime (rxn14002; conditional)
3-Indoleacetaldoxime <=> H2O + 3-Indoleacetonitrile (rxn02864; conditional)
  requires: indoleacetaldoxime dehydratase (EC 4.99.1.6)
2 H2O + 3-Indoleacetonitrile <=> NH3 + Indoleacetate (rxn02219; conditional)
NAD + CoA + 2-Oxoadipate <=> NADH + CO2 + Glutaryl-CoA (rxn01418; conditional)
NAD + NH3 + 2-Oxoadipate <=> H2O + NADH + H+ + o-Aminomuconate (rxn01421; conditional)
NADP + NH3 + 2-Oxoadipate <=> H2O + NADPH + H+ + o-Aminomuconate (rxn01422; conditional)
S-Adenosyl-L-methionine + Tryptamine <=> S-Adenosyl-homocysteine + H+ + N-Methyltryptamine (rxn01565; conditional)
  requires: amine N-methyltransferase (EC 2.1.1.49)
H+ + 5-Hydroxy-L-tryptophan <=> CO2 + Serotonin (rxn01948; conditional)
H2O + O2 + Serotonin <=> NH3 + H2O2 + 5-Hydroxyindoleacetaldehyde (rxn02081; conditional)
H2O + NAD + 5-Hydroxyindoleacetaldehyde <=> NADH + 2 H+ + 5-Hydroxyindoleacetate (rxn03354; conditional)
S-Adenosyl-L-methionine + 5-Hydroxyindoleacetate <=> S-Adenosyl-homocysteine + H+ + 5-Methoxyindoleacetate (rxn03356; conditional)
O2 + 5-Hydroxy-L-tryptophan <=> 5-Hydroxy-N-formylkynurenine (rxn01949; conditional)
  requires: indoleamine 2,3-dioxygenase (EC 1.13.11.52)
H2O + 5-Hydroxy-N-formylkynurenine <=> Formate + H+ + 5-Hydroxykynurenine (rxn03362; conditional)
CO2 + 5-Hydroxykynurenamine <=> H+ + 5-Hydroxykynurenine (rxn03360; conditional)
O2 + 5-Hydroxykynurenamine <=> NH3 + H2O2 + Quinoline-4,6-diol (rxn03359; conditional)
O2 + Serotonin <=> Formyl-5-hydroxykynurenamine (rxn02082; conditional)
  requires: indoleamine 2,3-dioxygenase (EC 1.13.11.52)
S-Adenosyl-L-methionine + Serotonin <=> S-Adenosyl-homocysteine + H+ + N-Methylserotonin (rxn02083; conditional)
  requires: amine N-methyltransferase (EC 2.1.1.49)
Acetyl-CoA + Serotonin <=> CoA + H+ + N-Acetylserotonin (rxn02084; conditional)
S-Adenosyl-L-methionine + N-Acetylserotonin <=> S-Adenosyl-homocysteine + H+ + Melatonin (rxn02244; conditional)
O2 + Melatonin <=> Formyl-N-acetyl-5-methoxykynurenamine (rxn02592; conditional)
  requires: indoleamine 2,3-dioxygenase (EC 1.13.11.52)
H2O + o-Aminomuconate <=> NH3 + 4-Oxalocrotonate (rxn02743; conditional)
  requires: 2-aminomuconate deaminase (EC 3.5.99.5)
H2O + NAD + 2-Aminomuconate semialdehyde <=> NADH + 2 H+ + o-Aminomuconate (rxn02744; conditional)
  requires: aminomuconate-semialdehyde dehydrogenase (EC 1.2.1.32)
Indole-3-acetamide <=> H2O + 3-Indoleacetonitrile (rxn02823; conditional)
H+ + 3-Hydroxy-L-kynurenine <=> CO2 + 3-Hydroxykynurenamine (rxn02913; conditional)
O2 + 3-Hydroxykynurenamine <=> NH3 + H2O2 + Quinoline-4,8-diol (rxn03358; conditional)
H+ + 2-Amino-3-carboxymuconate semialdehyde <=> CO2 + 2-Aminomuconate semialdehyde (rxn03003; conditional)
NADPH + O2 + H+ + indol <=> H2O + NADP + Indoxyl (rxn11560; conditional)
H2O + O2 + 5-Hydroxyindoleacetaldehyde <=> H2O2 + H+ + 5-Hydroxyindoleacetate (rxn11631; conditional)
  requires: aldehyde oxidase (EC 1.2.3.1)
5-Hydroxykynurenine + 2-Oxo acid <=> 4-(2-Amino-5-hydroxyphenyl)-2,4-dioxobutanoate + Amino acid (rxn11632; conditional)
5-Methyltetrahydrofolate + Serotonin <=> Tetrahydrofolate + 5-MeOT (rxn11970; conditional)
NADPH + O2 + Tryptamine <=> H2O + NADP + N-Hydroxyl-tryptamine (rxn14082; conditional)
NADPH + O2 + H+ + L-Cysteine + 3-Indoleacetaldoxime <=> 2 H2O + NADP + S-(Indolylmethylthiohydroximoyl)-L-cysteine (rxn14354; gapfilling)
3-Indoleacetaldoxime => Indoleacetaldehyde (rxn15763; gapfilling)
indol => Indoleacetate (rxn15765; gapfilling)